MNXR190640: D-alanine-D-alanine dipeptidase

Reaction: 2 D-alanine = D-alanyl-D-alanine + H2O
Mass and charge balanced.
EC numbers: 3.4.11.19 (D-stereospecific aminopeptidase); 3.4.13; 3.4.13.22 (D-Ala-D-Ala dipeptidase); 3.4.17.14 (zinc D-Ala-D-Ala carboxypeptidase)

The same reaction in each source database:
- BiGG ALAALAD (D-alanine-D-alanine dipeptidase): 2 D-Alanine = D-Alanyl-D-alanine + H2O H2O
- BiGG ALAALAD_1 (D alanine D alanine dipeptidase): 2 D-Alanine = D-Alanyl-D-alanine + H2O H2O
- BiGG DAAOP (D alanyl aminopeptidase): 2 D-Alanine = D-Alanyl-D-alanine + H2O H2O
- KEGG R07651 (D-Ala-D-Ala dipeptidase): D-Alanyl-D-alanine + H2O <=> 2 D-Alanine
- MetaCyc 3.4.13.22-RXN: D-alanyl-D-alanine + H2O => 2 D-alanine
- Rhea 20661: D-alanyl-D-alanine + H2O = 2 D-alanine
- SABIO-RK 7268: H2O + D-Alanyl-D-alanine = 2 D-Alanine
- ModelSEED rxn07466 (D-Ala-D-Ala dipeptidase; D-alanine-D-alanine dipeptidase; D-alanyl-D-alanine dipeptidase; D-alanyl-aminopeptidase; R07651; VanX; vanX D-Ala-D-Ala dipeptidase): H2O + Ala-Ala = 2 D-Alanine
- VMH ALAALAD: Water + D-Alanyl-D-alanine => 2 D-alanine
